Organism: Bacillus licheniformis DSM 13
Source: RegPrecise 3
Regulator type: Transcription factor
Regulation mode: repressor
Size: 11 genes in 6 operons
Method: comparative genomics reconstruction; positions are relative to the first gene's start codon

Regulated operons:
Operon cysJ-yvgQ
  Site: TAAAACCGATTTGATTTATAGGAATAG at -105 (score 5.5)
  cysJ (BLi01302): Sulfite reductase [NADPH] flavoprotein alpha-component (EC 1.8.1.2)
  yvgQ (BLi01303): Sulfite reductase [NADPH] hemoprotein beta-component (EC 1.8.1.2)
Operon cysK
  Site: TAATCCCAATAAAATTACTCGGAAATT at -38 (score 5.6)
  cysK (BLi00089): Cysteine synthase (EC 2.5.1.47)
Operon ydbM
  Site: TAATACTTATTAAATCTATCGGAATTT at -45 (score 5.9)
  ydbM (BLi00540): Acyl-CoA dehydrogenase, short-chain specific (EC 1.3.99.2)
Operon yhcL
  Site: TAATTCCTACTTGACCAATCAGGTTTG at -77 (score 5.1)
  yhcL (BLi00975): Sodium-cystine symporter
Operon cysL
  Site: CTATTCCTATAAATCAAATCGGTTTTA at -242 (score 5.5)
  cysL (BLi01300): Regulator of sulfur assimilation, activates cysJI expression
Operon yrrT-mtn-mccA-mccB-yrhC
  Site: TAAATCATACTATACTTATAGGAATTG at -54 (score 5.8)
  yrrT (BLi02856): SAM-dependent methyltransferase
  mtn (BLi02855): 5'-methylthioadenosine nucleosidase (EC 3.2.2.16) / S-adenosylhomocysteine nucleosidase (EC 3.2.2.9)
  mccA (BLi02854): Cystathionine beta-synthase (EC 4.2.1.22)
  mccB (BLi02853): Cystathionine gamma-lyase (EC 4.4.1.1)
  yrhC (BLi02852): Hypothetical protein

Regulon: CymR regulon
Biological process: Cysteine metabolism
Effector: O-acetyl-L-serine; CysK, cysteine synthetase
Regulator family: Rrf2
Regulator locus tag: BLi02877
Regulog: CymR - Bacillales
